Reaction: H(+) (MNXM1) + quercetin (MNXM620) + O2 (MNXM735438) + NADPH (MNXM738702) = 3,3',4',5,7,8-hexahydroxyflavone (MNXM4004) + NADP(+) (MNXM5) + H2O (WATER)
Mass and charge balanced.
Compounds:
- H(+) (MNXM1; mnx:PROTON), H, charge 1, SMILES [H+]
- quercetin (MNXM620; chebi:57694), C15H9O7, charge -1, SMILES O=C1C(O)=C(C2=CC(O)=C(O)C=C2)OC2=C1C(O)=CC([O-])=C2
- O2 (MNXM735438; chebi:15379), O2, charge 0, SMILES O=O
- NADPH (MNXM738702; chebi:57783), C21H26N7O17P3, charge -4, SMILES NC(=O)C1=CN([C@@H]2O[C@H](COP(=O)([O-])OP(=O)([O-])OC[C@H]3O[C@@H](N4C=NC5=C4N=CN=C5N)[C@H](OP(=O)([O-])[O-])[C@@H]3O)[C@@H](O)[C@H]2O)C=CC1
- 3,3',4',5,7,8-hexahydroxyflavone (MNXM4004; chebi:77862), C15H9O8, charge -1, SMILES O=C1C(O)=C(C2=CC(O)=C(O)C=C2)OC2=C(O)C([O-])=CC(O)=C12
- NADP(+) (MNXM5; chebi:58349), C21H25N7O17P3, charge -3, SMILES NC(=O)C1=CC=C[N+]([C@@H]2O[C@H](COP(=O)([O-])OP(=O)([O-])OC[C@H]3O[C@@H](N4C=NC5=C4N=CN=C5N)[C@H](OP(=O)([O-])[O-])[C@@H]3O)[C@@H](O)[C@H]2O)=C1
- H2O (WATER; mnx:WATER), H2O, charge 0, SMILES [H]O[H]

The same reaction in each source database:
- MetaCyc: quercetin + NADPH + dioxygen + H+ => gossypetin + NADP+ + H2O
- ModelSEED: NADPH + O2 + H+ + Quercetin = H2O + NADP + 3,3',4',5,7,8-Hexahydroxyflavone

Names: quercetin 8-hydroxylase
EC numbers: 1.14.99
Source identifiers: MetaCyc RXN-15522, ModelSEED rxn41496
MetaNetX MNXR119415
